Pathway: phenylpropanoid biosynthesis
Organism: Arabidopsis thaliana (Mouse-ear cress)

Class: Aromatic compound metabolism

Member: Putative caffeoyl-CoA O-methyltransferase At1g67980, gene At1g67980, UniProt Q9C9W3, EC 2.1.1.104
  (E)-caffeoyl-CoA + S-adenosyl-L-methionine = (E)-feruloyl-CoA + S-adenosyl-L-homocysteine + H(+) [RHEA:16925]
  Cofactors: a divalent metal cation
Member: Probable caffeoyl-CoA O-methyltransferase At4g26220, gene At4g26220, UniProt Q9C5D7, EC 2.1.1.104
  (E)-caffeoyl-CoA + S-adenosyl-L-methionine = (E)-feruloyl-CoA + S-adenosyl-L-homocysteine + H(+) [RHEA:16925]
  Cofactors: a divalent metal cation
  Function: Methylates caffeoyl-CoA to feruloyl-CoA and 5-hydroxyferuloyl-CoA to sinapoyl-CoA. Plays a role in the synthesis of feruloylated polysaccharides. Involved in the reinforcement of the plant cell wall. Also involved in the responding to wounding or pathogen challenge by the increased formation of cell wall-bound ferulic acid polymers (By similarity).
Member: Probable cinnamyl alcohol dehydrogenase 1, gene CAD1 (At1g72680), UniProt Q9CAI3, EC 1.1.1.195
  (E)-cinnamaldehyde + NADPH + H(+) => (E)-cinnamyl alcohol + NADP(+) [RHEA:10392]
  (E)-coniferaldehyde + NADPH + H(+) => (E)-coniferol + NADP(+) [RHEA:22444]
  (E)-sinapaldehyde + NADPH + H(+) => (E)-sinapyl alcohol + NADP(+) [RHEA:45704]
  (E)-4-coumaraldehyde + NADPH + H(+) => (E)-4-coumaroyl alcohol + NADP(+) [RHEA:45724]
  (E)-caffeyl aldehyde + NADPH + H(+) => (E)-caffeyl alcohol + NADP(+) [RHEA:45728]
  Cofactors: Zn(2+)
  Evidence for the pathway: by similarity
Member: Cinnamyl alcohol dehydrogenase 2, gene CAD2 (At2g21730), UniProt Q9SJ25, EC 1.1.1.195
  (E)-cinnamaldehyde + NADPH + H(+) => (E)-cinnamyl alcohol + NADP(+) [RHEA:10392] PMID:14745009
  (E)-coniferaldehyde + NADPH + H(+) => (E)-coniferol + NADP(+) [RHEA:22444] PMID:14745009
  (E)-sinapaldehyde + NADPH + H(+) => (E)-sinapyl alcohol + NADP(+) [RHEA:45704] PMID:14745009
  (E)-4-coumaraldehyde + NADPH + H(+) => (E)-4-coumaroyl alcohol + NADP(+) [RHEA:45724] PMID:14745009
  (E)-caffeyl aldehyde + NADPH + H(+) => (E)-caffeyl alcohol + NADP(+) [RHEA:45728] PMID:14745009
  Cofactors: Zn(2+)
  Evidence for the pathway: curator inference
Member: Cinnamyl alcohol dehydrogenase 3, gene CAD3 (At2g21890), UniProt Q9SJ10, EC 1.1.1.195
  (E)-cinnamaldehyde + NADPH + H(+) => (E)-cinnamyl alcohol + NADP(+) [RHEA:10392] PMID:14745009
  (E)-coniferaldehyde + NADPH + H(+) => (E)-coniferol + NADP(+) [RHEA:22444] PMID:14745009
  (E)-sinapaldehyde + NADPH + H(+) => (E)-sinapyl alcohol + NADP(+) [RHEA:45704] PMID:14745009
  (E)-4-coumaraldehyde + NADPH + H(+) => (E)-4-coumaroyl alcohol + NADP(+) [RHEA:45724] PMID:14745009
  (E)-caffeyl aldehyde + NADPH + H(+) => (E)-caffeyl alcohol + NADP(+) [RHEA:45728] PMID:14745009
  Cofactors: Zn(2+)
  Function: Involved in lignin biosynthesis. Catalyzes the final step specific for the production of lignin monomers. Catalyzes the NADPH-dependent reduction of coniferaldehyde, 5-hydroxyconiferaldehyde, sinapaldehyde, 4-coumaraldehyde and caffeyl aldehyde to their respective alcohols.
  Evidence for the pathway: curator inference
Member: Cinnamyl alcohol dehydrogenase 4, gene CAD4 (At3g19450), UniProt P48523, EC 1.1.1.195
  (E)-cinnamaldehyde + NADPH + H(+) => (E)-cinnamyl alcohol + NADP(+) [RHEA:10392] PMID:14745009
  (E)-coniferaldehyde + NADPH + H(+) => (E)-coniferol + NADP(+) [RHEA:22444] PMID:14745009
  (E)-sinapaldehyde + NADPH + H(+) => (E)-sinapyl alcohol + NADP(+) [RHEA:45704] PMID:14745009
  (E)-4-coumaraldehyde + NADPH + H(+) => (E)-4-coumaroyl alcohol + NADP(+) [RHEA:45724] PMID:14745009
  (E)-caffeyl aldehyde + NADPH + H(+) => (E)-caffeyl alcohol + NADP(+) [RHEA:45728] PMID:14745009
  Cofactors: Zn(2+)
  Evidence for the pathway: experimental (PMID:14745009)
Member: Cinnamyl alcohol dehydrogenase 5, gene CAD5 (At4g34230), UniProt O49482, EC 1.1.1.195
  (E)-cinnamaldehyde + NADPH + H(+) => (E)-cinnamyl alcohol + NADP(+) [RHEA:10392] PMID:14745009
  (E)-coniferaldehyde + NADPH + H(+) => (E)-coniferol + NADP(+) [RHEA:22444] PMID:14745009
  (E)-sinapaldehyde + NADPH + H(+) => (E)-sinapyl alcohol + NADP(+) [RHEA:45704] PMID:14745009
  (E)-4-coumaraldehyde + NADPH + H(+) => (E)-4-coumaroyl alcohol + NADP(+) [RHEA:45724] PMID:14745009
  (E)-caffeyl aldehyde + NADPH + H(+) => (E)-caffeyl alcohol + NADP(+) [RHEA:45728] PMID:14745009
  Cofactors: Zn(2+)
  Evidence for the pathway: curator inference (PMID:14745009)
Member: Probable cinnamyl alcohol dehydrogenase 6, gene CAD6 (At4g37970), UniProt O65621, EC 1.1.1.195
  (E)-cinnamaldehyde + NADPH + H(+) => (E)-cinnamyl alcohol + NADP(+) [RHEA:10392]
  (E)-coniferaldehyde + NADPH + H(+) => (E)-coniferol + NADP(+) [RHEA:22444]
  (E)-sinapaldehyde + NADPH + H(+) => (E)-sinapyl alcohol + NADP(+) [RHEA:45704]
  (E)-4-coumaraldehyde + NADPH + H(+) => (E)-4-coumaroyl alcohol + NADP(+) [RHEA:45724]
  (E)-caffeyl aldehyde + NADPH + H(+) => (E)-caffeyl alcohol + NADP(+) [RHEA:45728]
  Cofactors: Zn(2+)
  Function: Involved in lignin biosynthesis. Catalyzes the final step specific for the production of lignin monomers. Catalyzes the NADPH-dependent reduction of coniferaldehyde, 5-hydroxyconiferaldehyde, sinapaldehyde, 4-coumaraldehyde and caffeyl aldehyde to their respective alcohols.
  Evidence for the pathway: by similarity
Member: Cinnamyl alcohol dehydrogenase 7, gene CAD7 (At4g37980), UniProt Q02971, EC 1.1.1.195
  (E)-cinnamaldehyde + NADPH + H(+) => (E)-cinnamyl alcohol + NADP(+) [RHEA:10392] PMID:14745009
  Cofactors: Zn(2+)
  Function: Involved in lignin biosynthesis. Catalyzes the final step specific for the production of lignin monomers. Catalyzes the NADPH-dependent reduction of coniferaldehyde, 5-hydroxyconiferaldehyde, sinapaldehyde, 4-coumaraldehyde and caffeyl aldehyde to their respective alcohols.
  Evidence for the pathway: experimental (PMID:14745009)
Member: Cinnamyl alcohol dehydrogenase 8, gene CAD8 (At4g37990), UniProt Q02972, EC 1.1.1.195
  (E)-cinnamaldehyde + NADPH + H(+) => (E)-cinnamyl alcohol + NADP(+) [RHEA:10392] PMID:14745009
  Cofactors: Zn(2+)
  Function: Involved in lignin biosynthesis. Catalyzes the final step specific for the production of lignin monomers. Catalyzes the NADPH-dependent reduction of coniferaldehyde, 5-hydroxyconiferaldehyde, sinapaldehyde, 4-coumaraldehyde and caffeyl aldehyde to their respective alcohols.
  Evidence for the pathway: experimental (PMID:14745009)
Member: Probable cinnamyl alcohol dehydrogenase 9, gene CAD9 (At4g39330), UniProt P42734, EC 1.1.1.195
  (E)-cinnamaldehyde + NADPH + H(+) => (E)-cinnamyl alcohol + NADP(+) [RHEA:10392] PMID:16832689
  Cofactors: Zn(2+)
Member: Caffeoyl-CoA O-methyltransferase 1, gene CCOAOMT1 (At4g34050), UniProt O49499, EC 2.1.1.104
  (E)-caffeoyl-CoA + S-adenosyl-L-methionine = (E)-feruloyl-CoA + S-adenosyl-L-homocysteine + H(+) [RHEA:16925] PMID:18547395
  Cofactors: a divalent metal cation
  Function: Methylates caffeoyl-CoA to feruloyl-CoA. Has a very low activity with caffeic acid and esculetin. Involved in scopoletin biosynthesis in roots.
Member: Cinnamoyl-CoA reductase 1, gene CCR1 (At1g15950), UniProt Q9S9N9, EC 1.2.1.44
  (E)-cinnamaldehyde + NADP(+) + CoA = (E)-cinnamoyl-CoA + NADPH + H(+) [RHEA:10620] PMID:11430991
  Function: Involved in the latter stages of lignin biosynthesis. Catalyzes one of the last steps of monolignol biosynthesis, the conversion of cinnamoyl-CoAs into their corresponding cinnamaldehydes.
Member: Cinnamoyl-CoA reductase 2, gene CCR2 (At1g80820), UniProt Q9SAH9, EC 1.2.1.44
  (E)-cinnamaldehyde + NADP(+) + CoA = (E)-cinnamoyl-CoA + NADPH + H(+) [RHEA:10620] PMID:11430991
  Function: Cinnamoyl-CoA reductase probably involved in the formation of phenolic compounds associated with the hypersensitive response. Seems not to be involved in lignin biosynthesis.
Member: Cytochrome P450 84A1, gene CYP84A1 (At4g36220), UniProt Q42600, EC 1.14.-.-
  Cofactors: heme
  Location: Membrane; Single-pass membrane protein
Member: Tapetum-specific methyltransferase 1, gene TSM1 (At1g67990), UniProt Q9C9W4, EC 2.1.1.-
  Cofactors: a divalent metal cation
  Function: Methyltransferase involved in phenylpropanoid polyamine conjugate biosynthesis. In vivo, methylates only one of the 5-hydroxyferuloyl moieties of N1,N5,N10-tri-(hydroxyferuloyl)-spermidine, while is able in vitro to convert all three 5-hydroxyferuloyl residues to the corresponding sinapoyl moieties and to methylate caffeoyl CoA and tricaffeoyl spermidine.
